ETP
Organism: Homo sapiens
Source: CellTypist, cell type

Members (7):
1. ACY3, CD34, FCRL4, KIAA0087, NPTX2, SPINK2, TRBV11-3